Curated chemical-gene interactions, Comparative Toxicogenomics Database
Organism: Homo sapiens

The compound results in decreased phosphorylation of protein:
- MAPK1, MAPK3, PTK2, RAF1, SRC (PMID 29385302)

The compound results in decreased activity of protein:
- CYP2C8, CYP2J2 (PMID 29689254)

The compound results in decreased expression of mRNA:
- MMP2 (PMID 29385302)

Interactions in context:
- the compound inhibits the reaction [[sodium arsenite results in increased abundance of Arsenic] which results in increased expression of DUOX1 mRNA] (PMID 37879473)
- the compound inhibits the reaction [[sodium arsenite results in increased abundance of Arsenic] which results in increased expression of EPAS1 mRNA] (PMID 37879473)
- the compound inhibits the reaction [[sodium arsenite results in increased abundance of Arsenic] which results in increased expression of EPAS1 protein] (PMID 37879473)
- the compound inhibits the reaction [[sodium arsenite results in increased abundance of Arsenic] which results in increased expression of FTH1 protein] (PMID 37879473)
- the compound inhibits the reaction [[sodium arsenite results in increased abundance of Arsenic] which results in decreased expression of GPX4 protein] (PMID 37879473)
- the compound inhibits the reaction [[sodium arsenite results in increased abundance of Arsenic] which results in increased expression of IREB2 protein] (PMID 37879473)
- the compound results in decreased expression of and results in decreased activity of MMP2 protein (PMID 29385302)
- U 0126 promotes the reaction [the compound results in decreased activity of MMP2 protein] (PMID 29385302)
- the compound inhibits the reaction [[sodium arsenite results in increased abundance of Arsenic] which results in decreased expression of SLC40A1 protein] (PMID 37879473)

Effects on cell and tissue processes:
- the compound inhibits the reaction [Arsenic Trioxide results in decreased cell growth], in Liver, Cell Line, Tumor (PMID 29867492)
- the compound inhibits the reaction [Arsenic Trioxide results in decreased cell growth], in K562 Cells (PMID 29867492)
- the compound inhibits the reaction [Arsenic Trioxide results in decreased cell growth], in HL-60 Cells (PMID 29867492)
- the compound promotes the reaction [Arsenic Trioxide results in decreased cell growth], in Stomach, Cell Line, Tumor (PMID 29867492)
- the compound inhibits the reaction [[[sodium arsenite results in increased abundance of Arsenic] which affects cellular iron ion homeostasis] which results in increased abundance of Iron], in Kidney, Cell Line, Transformed (PMID 37879473)
- the compound affects the reaction [[sodium arsenite results in increased abundance of Arsenic] which affects cellular metabolic process], in Kidney, Cell Line, Transformed (PMID 37879473)
- the compound inhibits the reaction [[[sodium arsenite results in increased abundance of Arsenic] which affects glutathione metabolic process] which results in decreased abundance of Glutathione], in Kidney, Cell Line, Transformed (PMID 37879473)
- the compound inhibits the reaction [[sodium arsenite results in increased abundance of Arsenic] which results in increased lipid droplet formation], in Kidney, Cell Line, Transformed (PMID 37879473)
- the compound inhibits the reaction [[[sodium arsenite results in increased abundance of Arsenic] which results in increased lipid oxidation] which results in increased abundance of Malondialdehyde], in Kidney, Cell Line, Transformed (PMID 37879473)
- the compound affects the reaction [[sodium arsenite results in increased abundance of Arsenic] which affects mitochondrion organization], in Kidney, Cell Line, Transformed, Mitochondria (PMID 37879473)
- the compound inhibits the reaction [[[sodium arsenite results in increased abundance of Arsenic] which results in increased reactive oxygen species metabolic process] which results in increased abundance of Reactive Oxygen Species], in Kidney, Cell Line, Transformed (PMID 37879473)
- the compound inhibits the reaction [[sodium arsenite results in increased abundance of Arsenic] which results in decreased superoxide dismutase activity], in Kidney, Cell Line, Transformed (PMID 37879473)
- the compound results in decreased wound healing, spreading of cells, in Tongue, Cell Line, Tumor (PMID 29385302)
- U 0126 promotes the reaction [the compound results in decreased wound healing, spreading of cells], in Tongue, Cell Line, Tumor (PMID 29385302)

Compound: salvianolic acid A (MeSH C066201)
